Lipopolysaccharide Biosynthesis / Recycling in Escherichia coli str. K-12 substr. W3110
Subsystem of iEC1372_W3110, a genome-scale metabolic model of Escherichia coli str. K-12 substr. W3110. It holds 75 reactions and 58 genes.
The model file names no subsystems; reactions are grouped by the subsystem or pathway that their identifiers have in BiGG, VMH, KEGG or MetaCyc, so a group may be only a fragment of its pathway.

- Undecaprenyl-diphospho N-acetylglucosamine-N-acetylmannosaminuronate-N-acetamido-4,6-dideoxy-D-galactose [cytosol] -> Undecaprenyl-diphospho N-acetylglucosamine-N-acetylmannosaminuronate-N-acetamido-4,6-dideoxy-D-galactose [periplasm]. Enterobacterial common antigen transferase (flippase, cytoplasm to periplasm), encoded by Y7U_RS18100.
- 2 Undecaprenyl-diphospho N-acetylglucosamine-N-acetylmannosaminuronate-N-acetamido-4,6-dideoxy-D-galactose -> (enterobacterial common antigen)x2 undecaprenyl-diphosphate + H+ + Undecaprenyl diphosphate in the periplasm. Enterobacterial common antigen polymerase (periplasm), encoded by Y7U_RS18090 and Y7U_RS18135.
- (enterobacterial common antigen)x2 undecaprenyl-diphosphate + Undecaprenyl-diphospho N-acetylglucosamine-N-acetylmannosaminuronate-N-acetamido-4,6-dideoxy-D-galactose -> (enterobacterial common antigen)x3 undecaprenyl-diphosphate + H+ + Undecaprenyl diphosphate in the periplasm. Enterobacterial common antigen polymerase (periplasm), encoded by Y7U_RS18090 and Y7U_RS18135.
- (enterobacterial common antigen)x3 undecaprenyl-diphosphate + Undecaprenyl-diphospho N-acetylglucosamine-N-acetylmannosaminuronate-N-acetamido-4,6-dideoxy-D-galactose -> (enterobacterial common antigen)x4 undecaprenyl-diphosphate + H+ + Undecaprenyl diphosphate in the periplasm. Enterobacterial common antigen polymerase (periplasm), encoded by Y7U_RS18090 and Y7U_RS18135.
- Core oligosaccharide lipid A + (enterobacterial common antigen)x4 undecaprenyl-diphosphate -> (enterobacterial common antigen)x4 core oligosaccharide lipid A + H+ + Undecaprenyl diphosphate in the periplasm. Enterobacterial common antigen (x4) O-antigen ligase (periplasm), encoded by Y7U_RS19005.
- ATP [cytosol] + (enterobacterial common antigen)x4 core oligosaccharide lipid A [periplasm] + H2O [cytosol] -> ADP [cytosol] + (enterobacterial common antigen)x4 core oligosaccharide lipid A [extracellular space] + H+ [cytosol] + Phosphate [cytosol]. Enterobacterial common antigen (x4) core oligosaccharide lipid A transport via ABC system (periplasm to extracellular), encoded by Y7U_RS16575 and Y7U_RS16580 and Y7U_RS16570 and Y7U_RS22150 and Y7U_RS22155.
- Core oligosaccharide lipid A + Undecaprenyl diphosphate -> Core oligosaccharide lipid A diphosphate + Undecaprenyl phosphate in the periplasm. Lipid A core kinase (periplasm), encoded by Y7U_RS11365.
- ATP [cytosol] + Core oligosaccharide lipid A diphosphate [periplasm] + H2O [cytosol] -> ADP [cytosol] + Core oligosaccharide lipid A diphosphate [extracellular space] + H+ [cytosol] + Phosphate [cytosol]. Core oligosaccharide lipid A diphosphate transport via ABC system (periplasm to extracellular), encoded by Y7U_RS16575 and Y7U_RS16580 and Y7U_RS16570 and Y7U_RS22150 and Y7U_RS22155.
- Undecaprenyl phosphate [periplasm] -> Undecaprenyl phosphate [cytosol]. Undecaprenyl phosphate transport (cytoplasm to periplasm), no gene assigned.
- Undecaprenyl phosphate + Uridine 5''-diphospho-{beta}-4-deoxy-4-formamido-L-arabinose -> Undecaprenyl phosphate-4-amino-4-formyl-L-arabinose + UDP in the cytosol. Undecaprenyl phosphate-L-Ara4FN transferase, encoded by Y7U_RS11805.
- H2O + Undecaprenyl phosphate-4-amino-4-formyl-L-arabinose -> Formate + Undecaprenyl phosphate-4-amino-4-deoxy-L-arabinose in the cytosol. Undecaprenyl phosphate-L-Ara4FN formylase, encoded by Y7U_RS11815.
- Undecaprenyl phosphate-4-amino-4-deoxy-L-arabinose [cytosol] -> Undecaprenyl phosphate-4-amino-4-deoxy-L-arabinose [periplasm]. Transport (cytoplasm to periplasm), encoded by Y7U_RS11825 and Y7U_RS11830.
- Core oligosaccharide lipid A + Undecaprenyl phosphate-4-amino-4-deoxy-L-arabinose -> 4-Amino-4-deoxy-L-arabinose modified core oligosaccharide lipid A + Undecaprenyl phosphate in the periplasm. 4-amino-4-deoxy-L-arabinotransferase (LPS lipid A modification, periplasmic face of membrane)), encoded by arnT.
- 4-Amino-4-deoxy-L-arabinose modified core oligosaccharide lipid A [periplasm] + ATP [cytosol] + H2O [cytosol] -> 4-Amino-4-deoxy-L-arabinose modified core oligosaccharide lipid A [extracellular space] + ADP [cytosol] + H+ [cytosol] + Phosphate [cytosol]. Arabinose modified core oligosaccharide lipid A transport via ABC system (periplasm to extracellular), encoded by Y7U_RS16575 and Y7U_RS16580 and Y7U_RS16570 and Y7U_RS22150 and Y7U_RS22155.
- ATP [cytosol] + H2O [cytosol] + KDO(2)-lipid IV(A) [periplasm] -> ADP [cytosol] + H+ [cytosol] + KDO(2)-lipid IV(A) [extracellular space] + Phosphate [cytosol]. KDO(2)-lipid IV A transport via ABC system (periplasm to extracellular), encoded by Y7U_RS16575 and Y7U_RS16580 and Y7U_RS16570 and Y7U_RS22150 and Y7U_RS22155.
- Acetyl-CoA + Rhamanosyl-N-acetylglucosamyl-undecaprenyl diphosphate -> O-acetyl-rhamanosyl-N-acetylglucosamyl-undecaprenyl diphosphate + Coenzyme A in the cytosol. Rhamanosyl-N-acetylglucosamyl-undecaprenyl diphosphate O-acetyltransferase (LPS O16 antigen biosynthesis), encoded by Y7U_RS10630.
- O-acetyl-rhamanosyl-N-acetylglucosamyl-undecaprenyl diphosphate + UDPglucose -> Glucosyl-O-acetyl-rhamanosyl-N-acetylglucosamyl-undecaprenyl diphosphate + H+ + UDP in the cytosol. Glucosyltransferase I (LPS O16 antigen biosynthesis), encoded by Y7U_RS10625.
- Glucosyl-O-acetyl-rhamanosyl-N-acetylglucosamyl-undecaprenyl diphosphate + UDP-D-galacto-1,4-furanose -> Galactofuranosyl-glucosyl-O-acetyl-rhamanosyl-N-acetylglucosamyl-undecaprenyl diphosphate + H+ + UDP in the cytosol. Galactofuranosyltransferase (LPS O16 antigen biosynthesis), encoded by Y7U_RS10635.
- Galactofuranosyl-glucosyl-O-acetyl-rhamanosyl-N-acetylglucosamyl-undecaprenyl diphosphate + UDPglucose -> H+ + O16 antigen undecaprenyl diphosphate + UDP in the cytosol. Glucosyltransferase II (LPS O16 antigen biosynthesis), no gene assigned.
- O16 antigen undecaprenyl diphosphate [cytosol] -> O16 antigen undecaprenyl diphosphate [periplasm]. O16 antigen (flippase, cytoplasm to periplasm), encoded by Y7U_RS10650.
- 2 O16 antigen undecaprenyl diphosphate -> H+ + (O16 antigen)x2 undecaprenyl diphosphate + Undecaprenyl diphosphate in the periplasm. O16 antigen polymerase (periplasm), encoded by Y7U_RS10640 and Y7U_RS10600.
- (O16 antigen)x2 undecaprenyl diphosphate + O16 antigen undecaprenyl diphosphate -> H+ + (O16 antigen)x3 undecaprenyl diphosphate + Undecaprenyl diphosphate in the periplasm. O16 antigen polymerase (periplasm), encoded by Y7U_RS10640 and Y7U_RS10600.
- (O16 antigen)x3 undecaprenyl diphosphate + O16 antigen undecaprenyl diphosphate -> H+ + (O16 antigen)x4 undecaprenyl diphosphate + Undecaprenyl diphosphate in the periplasm. O16 antigen polymerase (periplasm), encoded by Y7U_RS10640 and Y7U_RS10600.
- Core oligosaccharide lipid A + (O16 antigen)x4 undecaprenyl diphosphate -> H+ + (O16 antigen)x4 core oligosaccharide lipid A + Undecaprenyl diphosphate in the periplasm. O16 anitgen (x4) ligase (periplasm), encoded by Y7U_RS19005.
- ATP [cytosol] + H2O [cytosol] + (O16 antigen)x4 core oligosaccharide lipid A [periplasm] -> ADP [cytosol] + H+ [cytosol] + (O16 antigen)x4 core oligosaccharide lipid A [extracellular space] + Phosphate [cytosol]. O16 antigen (x4) core oligosaccharide lipid A transport via ABC system (periplasm to extracellular), encoded by Y7U_RS16575 and Y7U_RS16580 and Y7U_RS16570 and Y7U_RS22150 and Y7U_RS22155.
- Sedoheptulose 7-phosphate -> D-Glycero-D-manno-heptose 7-phosphate in the cytosol. Sedoheptulose 7-phosphate isomerase (EC 5.3.1.28), encoded by gmhA.
- ATP + D-Glycero-D-manno-heptose 7-phosphate -> ADP + D-Glycero-D-manno-heptose 1,7-bisphosphate + H+ in the cytosol. D-glycero-D-manno-heptose 7-phosphate kinase, encoded by Y7U_RS15835.
- D-Glycero-D-manno-heptose 1,7-bisphosphate + H2O -> D-Glycero-D-manno-heptose 1-phosphate + Phosphate in the cytosol. D-glycero-D-manno-heptose 1,7-bisphosphate phosphatase, encoded by Y7U_RS01015.
- ATP + D-Glycero-D-manno-heptose 1-phosphate + H+ -> ADP-D-glycero-D-manno-heptose + Diphosphate in the cytosol. D-glycero-D-manno-hepose 1-phosphate adenyltransferase (EC 2.7.7.70), encoded by Y7U_RS15835.
- ADP-D-glycero-D-manno-heptose -> ADP-L-glycero-D-manno-heptose in the cytosol. ADP-D-glycero-D-manno-heptose epimerase (EC 5.1.3.20), encoded by rfaD.
- ADP-L-glycero-D-manno-heptose + KDO(2)-lipid (A) -> ADP + H+ + Heptosyl-kdo2-lipidA in the cytosol. Heptosyltransferase I (LPS core synthesis) (EC 2.4), encoded by Y7U_RS19010.
- ADP-L-glycero-D-manno-heptose + Heptosyl-kdo2-lipidA -> ADP + H+ + Heptosyl-heptosyl-kdo2-lipidA in the cytosol. Heptosyltransferase II (LPS core synthesis) (EC 2), encoded by Y7U_RS19015.
- ATP + Heptosyl-heptosyl-kdo2-lipidA -> ADP + H+ + Phospho-heptosyl-heptosyl-kdo2-lipidA in the cytosol. LPS heptose kinase I (LPS core synthesis), encoded by Y7U_RS18965.
- ADP-L-glycero-D-manno-heptose + Phospho-heptosyl-heptosyl-kdo2-lipidA -> ADP + H+ + Heptosyl-phospho-heptosyl-heptosyl-kdo2-lipidA in the cytosol. Heptosyltransferase III (LPS core synthesis), encoded by Y7U_RS18955.
- ATP + Heptosyl-phospho-heptosyl-heptosyl-kdo2-lipidA -> ADP + H+ + Phospho-heptosyl-phospho-heptosyl-heptosyl-kdo2-lipidA in the cytosol. LPS heptose kinase II (LPS core synthesis), encoded by Y7U_RS18990.
- CMP-3-deoxy-D-manno-octulosonate + Phospho-heptosyl-phospho-heptosyl-heptosyl-kdo2-lipidA -> CMP + H+ + Kdo-phospho-heptosyl-phospho-heptosyl-heptosyl-kdo2-lipidA in the cytosol. 3-deoxy-D-manno-octulosonic acid transferase III (LPS core biosynthesis), encoded by Y7U_RS18995.
- DTDP-L-rhamnose + Kdo-phospho-heptosyl-phospho-heptosyl-heptosyl-kdo2-lipidA -> DTDP + H+ + Inner core oligosaccharide lipid A (E coli) in the cytosol. Rhamnosyltransferase I (LPS core biosynthesis), encoded by Y7U_RS18970.
- Inner core oligosaccharide lipid A (E coli) + UDPglucose -> Glucosyl-inner core oligosaccharide lipid A + H+ + UDP in the cytosol. Glucosyltransferase I (LPS core synthesis), encoded by Y7U_RS18960.
- Glucosyl-inner core oligosaccharide lipid A + UDPglucose -> Galactosyl-glucosyl-inner core oligosaccharide lipid A + H+ + UDP in the cytosol. Galactosyltransferase I (LPS core synthesis), encoded by Y7U_RS18975.
- Galactosyl-glucosyl-inner core oligosaccharide lipid A + UDPglucose -> Glucosyl-galactosyl-glucosyl-inner core oligosaccharide lipid A + H+ + UDP in the cytosol. Glucosyltransferase II (LPS core synthesis), encoded by Y7U_RS18980.
- Glucosyl-galactosyl-glucosyl-inner core oligosaccharide lipid A + UDPglucose -> Glucosyl-glucosyl-galactosyl-glucosyl-inner core oligosaccharide lipid A + H+ + UDP in the cytosol. Glucosyltransferase III (LPS core synthesis), encoded by Y7U_RS18985.
- ADP-L-glycero-D-manno-heptose + Glucosyl-glucosyl-galactosyl-glucosyl-inner core oligosaccharide lipid A -> ADP + Core oligosaccharide lipid A + H+ in the cytosol. Heptosyltransferase IV (LPS core synthesis) (EC 2.4.1.56), encoded by Y7U_RS19000.
- ATP [cytosol] + Core oligosaccharide lipid A [cytosol] + H2O [cytosol] -> ADP [cytosol] + Core oligosaccharide lipid A [periplasm] + H+ [cytosol] + Phosphate [cytosol]. Core oligosaccharide lipid A transport via ABC system (periplasm), encoded by Y7U_RS04745.
- ATP [cytosol] + Core oligosaccharide lipid A [periplasm] + H2O [cytosol] -> ADP [cytosol] + Core oligosaccharide lipid A [extracellular space] + H+ [cytosol] + Phosphate [cytosol]. Core oligosaccharide lipid A transport via ABC system (periplasm to extracellular), encoded by Y7U_RS16575 and Y7U_RS16580 and Y7U_RS16570 and Y7U_RS22150 and Y7U_RS22155.
- Core oligosaccharide lipid A + H+ + Hexadecanoate (n-C16:0) -> H2O + Hepta-acylated core oligosaccharide lipid A (E. coli) in the extracellular space. Core oligosaccharide lipid A:hexadecanoate transferase (n-C16:0) (extracellular membrane), encoded by pagP.
- ATP + Heptosyl-phospho-heptosyl-heptosyl-kdo2-lipidA -> ADP + H+ + R1 inner core oligosaccharide lipid A E coli in the cytosol. LPS heptose kinase II  LPS core synthesis, encoded by Y7U_RS18990.
- (R)-3-Hydroxytetradecanoyl-[acyl-carrier protein] + UDP-N-acetyl-D-glucosamine <-> Acyl carrier protein + UDP-3-O-(3-hydroxytetradecanoyl)-N-acetylglucosamine in the cytosol. UDP-N-acetylglucosamine acyltransferase (EC 2.3.1.129), encoded by Y7U_RS05710 and Y7U_RS00915.
- H2O + UDP-3-O-(3-hydroxytetradecanoyl)-N-acetylglucosamine -> Acetate + UDP-3-O-(3-hydroxytetradecanoyl)-D-glucosamine in the cytosol. UDP-3-O-acetylglucosamine deacetylase (EC 3.5.1.108), encoded by lpxC.
- (R)-3-Hydroxytetradecanoyl-[acyl-carrier protein] + UDP-3-O-(3-hydroxytetradecanoyl)-D-glucosamine -> Acyl carrier protein + H+ + UDP-2,3-bis(3-hydroxytetradecanoyl)glucosamine in the cytosol. UDP-3-O-(3-hydroxymyristoyl)glucosamine acyltransferase (EC 2.3.1.191), encoded by lpxD.
- H2O + UDP-2,3-bis(3-hydroxytetradecanoyl)glucosamine -> 2 H+ + 2,3-Bis(3-hydroxytetradecanoyl)-beta-D-glucosaminyl 1-phosphate + UMP in the cytosol. UDP-sugar hydrolase (EC 3.6.1.54), encoded by Y7U_RS02685.
- 2,3-Bis(3-hydroxytetradecanoyl)-beta-D-glucosaminyl 1-phosphate + UDP-2,3-bis(3-hydroxytetradecanoyl)glucosamine -> H+ + Lipid A Disaccharide + UDP in the cytosol. Lipid A disaccaride synthase (EC 2.4.1.182), encoded by lpxB.
- ATP + Lipid A Disaccharide -> ADP + H+ + 2,3,2'3'-Tetrakis(beta-hydroxymyristoyl)-D-glucosaminyl-1,6-beta-D-glucosamine 1,4'-bisphosphate in the cytosol. Tetraacyldisaccharide 4'kinase (EC 2.7.1.130), encoded by lpxK.
- CMP-3-deoxy-D-manno-octulosonate + 2,3,2'3'-Tetrakis(beta-hydroxymyristoyl)-D-glucosaminyl-1,6-beta-D-glucosamine 1,4'-bisphosphate -> CMP + H+ + KDO-lipid IV(A) in the cytosol. 3-deoxy-D-manno-octulosonic acid transferase (EC 2.4.99.12), encoded by Y7U_RS18950.
- CMP-3-deoxy-D-manno-octulosonate + KDO-lipid IV(A) -> CMP + H+ + KDO(2)-lipid IV(A) in the cytosol. 3-deoxy-D-manno-octulosonic acid transferase (EC 2.4.99.13), encoded by Y7U_RS18950.
- Dodecanoyl-ACP (n-C12:0ACP) + KDO(2)-lipid IV(A) -> Acyl carrier protein + KDO(2)-lipid IV(A) with laurate in the cytosol. Endotoxin Synthesis (lauroyl transferase) (EC 2.3.1.241), encoded by Y7U_RS05510.
- KDO(2)-lipid IV(A) with laurate + Myristoyl-ACP (n-C14:0ACP) -> Acyl carrier protein + KDO(2)-lipid (A) in the cytosol. Endotoxin Synthesis (myristoyl transferase) (EC 2.3.1.243), encoded by Y7U_RS09745.
- ATP [cytosol] + H2O [cytosol] + KDO(2)-lipid (A) [cytosol] -> ADP [cytosol] + H+ [cytosol] + KDO(2)-lipid (A) [periplasm] + Phosphate [cytosol]. Lipid A transport via ABC system (periplasm), encoded by Y7U_RS04745.
- ATP [cytosol] + H2O [cytosol] + KDO(2)-lipid (A) [periplasm] -> ADP [cytosol] + H+ [cytosol] + KDO(2)-lipid (A) [extracellular space] + Phosphate [cytosol]. Lipid A transport via ABC system (periplasm to extracellular), encoded by Y7U_RS16575 and Y7U_RS16580 and Y7U_RS16570 and Y7U_RS22150 and Y7U_RS22155.
- H+ + Hexadecanoate (n-C16:0) + KDO(2)-lipid (A) -> H2O + Hepta-acylated KDO(2)-lipid (A) in the extracellular space. Lipid A:hexadecanoate transferase (n-C16:0) (extracellular membrane), encoded by pagP.
- KDO(2)-lipid (A) + Phosphatidylethanolamine (dihexadec-9enoyl, n-C16:1) -> 1,2-Diacyl-sn-glycerol (dihexadec-9-enoyl, n-C16:1) + Phosphoethanolamine KDO(2)-lipid (A) in the periplasm. Phosphoethanolamine transferase (c-C16:1), encoded by Y7U_RS19415.
- ATP [cytosol] + Phosphoethanolamine KDO(2)-lipid (A) [periplasm] + H2O [cytosol] -> ADP [cytosol] + Phosphoethanolamine KDO(2)-lipid (A) [extracellular space] + H+ [cytosol] + Phosphate [cytosol]. Phosphoethanolamine lipid A transport via ABC system (periplasm to extracellular), encoded by Y7U_RS16575 and Y7U_RS16580 and Y7U_RS16570 and Y7U_RS22150 and Y7U_RS22155.
- KDO(2)-lipid (A) + Phosphatidylethanolamine (dioctadec-11-enoyl, n-C18:1) -> 1,2-Diacyl-sn-glycerol (dioctadec-11-enoyl, n-C18:1) + Phosphoethanolamine KDO(2)-lipid (A) in the periplasm. Phosphoethanolamine transferase (c-C16:1), encoded by Y7U_RS19415.
- Cis-hexadec-9-enoyl-[acyl-carrier protein] (n-C16:1) + KDO(2)-lipid IV(A) -> Acyl carrier protein + KDO(2)-lipid IV(A) with palmitoleoyl in the cytosol. Endotoxin Synthesis (palmitoleoyl ACP), encoded by Y7U_RS12445.
- KDO(2)-lipid IV(A) with palmitoleoyl + Myristoyl-ACP (n-C14:0ACP) -> Acyl carrier protein + Cold adapted KDO(2)-lipid (A) in the cytosol. Endotoxin Synthesis (myristoyl transferase), encoded by Y7U_RS09745.
- ATP [cytosol] + H2O [cytosol] + Cold adapted KDO(2)-lipid (A) [cytosol] -> ADP [cytosol] + H+ [cytosol] + Cold adapted KDO(2)-lipid (A) [periplasm] + Phosphate [cytosol]. Lipid (cold) A transport via ABC system (periplasm), encoded by Y7U_RS04745.
- ATP [cytosol] + H2O [cytosol] + Cold adapted KDO(2)-lipid (A) [periplasm] -> ADP [cytosol] + H+ [cytosol] + Cold adapted KDO(2)-lipid (A) [extracellular space] + Phosphate [cytosol]. Cold lipid A transport via ABC system (periplasm to extracellular), encoded by Y7U_RS16575 and Y7U_RS16580 and Y7U_RS16570 and Y7U_RS22150 and Y7U_RS22155.
- Nicotinamide adenine dinucleotide + UDP-D-glucuronate -> CO2 + Nicotinamide adenine dinucleotide - reduced + UDP-4-keto-pyranose in the cytosol. UDP-glucuronate C-4'' decarboxylase (EC 1.1.1.305), encoded by Y7U_RS11810.
- L-Glutamate + UDP-4-keto-pyranose <-> 2-Oxoglutarate + Uridine 5''-diphospho-{beta}-4-deoxy-4-amino-L-arabinose in the cytosol. UDP-4''-ketopentose:UDP-4-amino-4-deoxy-L-arabinose aminotransferase (EC 2.6.1.87), encoded by Y7U_RS11800.
- 10-Formyltetrahydrofolate + Uridine 5''-diphospho-{beta}-4-deoxy-4-amino-L-arabinose -> H+ + 5,6,7,8-Tetrahydrofolate + Uridine 5''-diphospho-{beta}-4-deoxy-4-formamido-L-arabinose in the cytosol. UDP-L-Ara4N formyltransferase (EC 2.1.2.13), encoded by Y7U_RS11810.
- ATP + Heptosyl phospho heptosyl heptosyl kdo2 lipidA with laurate -> ADP + H+ + R1 inner core oligosaccharide lipid A E coli with laurate in the cytosol. LPS heptose kinase II  LPS core synthesis, encoded by Y7U_RS18990.
- D-Arabinose 5-phosphate + H2O + Phosphoenolpyruvate -> 3-Deoxy-D-manno-octulosonate 8-phosphate + Phosphate in the cytosol. 3-deoxy -D-manno-octulosonic -acid 8-phosphate synthase (EC 2.5.1.55), encoded by Y7U_RS06335.
- H2O + 3-Deoxy-D-manno-octulosonate 8-phosphate -> 3-Deoxy-D-manno-2-octulosonate + Phosphate in the cytosol. 3-deoxy-manno-octulosonate-8-phosphatase (EC 3.1.3.45), encoded by Y7U_RS16565.
- CTP + 3-Deoxy-D-manno-2-octulosonate -> CMP-3-deoxy-D-manno-octulosonate + Diphosphate in the cytosol. 3-deoxy-manno-octulosonate cytidylyltransferase (EC 2.7.7.38), encoded by Y7U_RS04765.
- Periplasmic lipid A binding protein + 1' Phosphoethanolamin lipidIVa -> 1' Phosphoethanolamin lipidIVa in the periplasm. Phosphoethanolamine lipid IVa transport via vector periplasm to extracellular, encoded by (Y7U_RS16580 and Y7U_RS22150 and Y7U_RS22155) or (Y7U_RS16580 and Y7U_RS22150 and Y7U_RS22155 and Y7U_RS16570).
- 1' Phosphoethanolamin lipidIVa [periplasm] -> Periplasmic lipid A binding protein [periplasm] + 1' Phosphoethanolamin lipidIVa [extracellular space]. Phosphoethanolamine lipid IVa transport via vector periplasm to extracellular, encoded by Y7U_RS00280 and Y7U_RS03340.

Genes: rfaD, Y7U_RS16575, Y7U_RS16580, Y7U_RS16570, Y7U_RS22150, Y7U_RS22155, Y7U_RS04745, Y7U_RS05510, Y7U_RS09745, Y7U_RS12445, Y7U_RS19005, Y7U_RS18090, Y7U_RS18135, Y7U_RS18100, Y7U_RS11365, Y7U_RS18980, Y7U_RS18975, Y7U_RS18985, Y7U_RS18960, Y7U_RS15835, Y7U_RS01015, pagP, Y7U_RS04765, Y7U_RS16565, Y7U_RS18950, Y7U_RS18995, Y7U_RS10630, Y7U_RS10650, Y7U_RS10635, Y7U_RS10640, Y7U_RS10600, Y7U_RS19415, Y7U_RS10625, Y7U_RS18965, Y7U_RS18990, Y7U_RS19010, Y7U_RS19015, Y7U_RS18955, Y7U_RS19000, gmhA, lpxK, Y7U_RS11810, Y7U_RS05710, Y7U_RS00915, Y7U_RS11800, lpxC, Y7U_RS11825, Y7U_RS11830, lpxD, Y7U_RS11815, Y7U_RS11805, Y7U_RS02685, Y7U_RS18970, Y7U_RS00280, Y7U_RS03340, arnT, Y7U_RS06335, lpxB